Glycosphingolipids
Mus musculus, Comparative Toxicogenomics Database, MeSH D006028

Effects on cell and tissue processes:
- [[Antigens, Dermatophagoides co-treated with Ozone] results in increased glycosphingolipid biosynthetic process] which results in increased abundance of Glycosphingolipids, in Lung (PMID 36331340)
